MAPK10 (Homo sapiens): relations recorded in INOH
Pathway Commons derived these pairs by rule from the database's reactions. Any PMIDs belong to those reactions, and may not test the pair. Where INOH names a whole class, such as kinases, every member is listed, tested or not.

MAPK10 changes the state of AKT1 [PMID 13678960, 15996891, 16303314]; AKT2 [PMID 13678960, 15996891, 16303314]; AKT3 [PMID 13678960, 15996891, 16303314].
MAPK10 controls phosphorylation of AKT1 [PMID 15996891, 16303314]; AKT2 [PMID 15996891, 16303314]; AKT3 [PMID 15996891, 16303314].